carbobenzoxy-leucyl-leucyl-norvalinal
Mus musculus, Comparative Toxicogenomics Database, MeSH C089486

Interactions in context:
- carbobenzoxy-leucyl-leucyl-norvalinal inhibits the reaction [Ascorbic Acid results in increased expression of SP7 mRNA] (PMID 21467157)
